Thermodynamics of the reactions of arabinose-5-phosphate isomerase (EC 5.3.1.13), NIST TECRDB

D-arabinose 5-phosphate(aq) = D-ribulose 5-phosphate(aq)
  Volk W.A.; J. Biol. Chem.; 235 1550 (1960). Method: spectrophotometry. Buffer: glycylglycine (0.0033 mol dm-3).
  - K' 0.295, T 310.15 K, pH 8, rating B
D-arabinose 5-phosphate(aq) = D-ribulose 5-phosphate(aq)
  03MER/WOO Method: NMR.
  - K' 0.5, T 310.15 K, pH 7.5, rating B